Mesna
Rattus norvegicus, Comparative Toxicogenomics Database, MeSH D015080

Interactions in context:
- Mesna inhibits the reaction [Cyclophosphamide results in decreased expression of UPK1A mRNA] (PMID 20186394)
- Mesna inhibits the reaction [Cyclophosphamide results in decreased expression of UPK1B mRNA] (PMID 20186394)
- Mesna inhibits the reaction [Cyclophosphamide results in decreased expression of UPK2 mRNA] (PMID 20186394)
- Mesna inhibits the reaction [Cyclophosphamide results in decreased expression of UPK2 protein] (PMID 20186394)
- Mesna inhibits the reaction [Cyclophosphamide results in decreased expression of UPK3A mRNA] (PMID 20186394)
- Mesna inhibits the reaction [Cyclophosphamide results in decreased expression of UPK3A protein] (PMID 20186394)
